Organism: Homo sapiens
Specific function: Receptor for neuropeptide Y and peptide YY. The rank order of affinity of this receptor for pancreatic polypeptides is PP, PP (2-36) and [Ile-31, Gln-34] PP > [Pro-34] PYY > PYY and [Leu-31, Pro-34] NPY > NPY > PYY (3-36) and NPY (2-36) > PP (13-36) > PP (31-36) > NPY free acid.
Domains: 7tm_1 (PF00001)

## Pathways
Neuroactive ligand-receptor interaction (map04080)

## Associated metabolites
Neuropeptide Y

## Gene Ontology
Cellular component: integral to membrane; plasma membrane
Molecular function: pancreatic polypeptide receptor activity

## References
PMID 15164054

Protein: Neuropeptide Y receptor type 4-2 (gene NPY4R2, UniProt P0DQD5, HMDBP13629)